CellML model: The Defibrillation Beeler-Reuter Model

Publication: PMID 10396895

This is the original unchecked version of the model imported from the previous CellML model repository, 24-Jan-2006.
The original Beeler-Reuter mammalian ventricular model (1977) (see The Beeler-Reuter Model, 1977) was modified by Drouhard and Roberge (1987) (see The Drouhard-Roberge Model, 1987) to improve the fast sodium current kinetics. This model was then further modified by Skouibine et al. (1999) to handle potentials outside the range of normal physiological activity, allowing the model to be used in defibrillation studies.
The complete original paper reference is cited below:
Anode/cathode make and break phenomena during defibrillation: Does electroporation make a difference?, Skouibine, K., Trayanova, N., Moore, P. 1999 IEEE Trans. Biomed. Eng , 46, 769-777. PubMed ID: 10396895
The raw CellML description of the defibrillation Beeler-Reuter model can be downloaded in various formats as described in . For an example of a more complete documentation for an electrophysiological model, see The Hodgkin-Huxley Squid Axon Model, 1952.

Component membrane
  values: V = -84.624 millivolt, C = 1 microF per cm2
  d(V)/dtime = (I_stim - (i_Na + i_s + i_x1 + i_K1)) / C
Component fast_sodium_current
  values: g_Na = 0.15 milliS per mm2, E_Na = 40 millivolt
  i_Na = g_Na * m^3 * h * (V - E_Na)
Component fast_sodium_current_m_gate
  values: m = 0
  alpha_m = {890.944 * exp(0.0486479 * V - 4.86479) / (1 + 5.93963 * exp(0.0486479 * V - 4.86479)) if V > 100; otherwise 0.9 * (V + 42.65) / (1 - exp((-0.22) * V - 9.383))}
  beta_m = {1.437 * exp((-0.085) * V - 3.37875) if V > -85; otherwise 100 / (1 + exp(0.25975 * V + 22.0788))}
  d(m)/dtime = alpha_m * (1 - m) - beta_m * m
Component fast_sodium_current_h_gate
  values: h = 0.18
  alpha_h = {0.1 * exp((-0.193) * V - 15.3725) if V > -90; otherwise -12.0663 - 0.14226 * V}
  beta_h = 1.7 / (1 + exp((-0.095) * V - 1.9475))
  d(h)/dtime = alpha_h * (1 - h) - beta_h * h
Component time_independent_outward_current
  i_K1 = 0.35 * (4 * (exp(0.04 * (V + 85)) - 1) / (exp(0.08 * (V + 53)) + exp(0.04 * (V + 53))) + 0.2 * (V + 23) / (1 - exp((-0.04) * (V + 23))))
Component time_dependent_outward_current
  i_x1 = x1 * 0.8 * (exp(0.04 * (V + 77)) - 1) / exp(0.04 * (V + 35))
Component time_dependent_outward_current_x1_gate
  alpha_x1 = {151.799 * exp(0.0654679 * V - 26.1871) / (1 + 1.51799 * exp(0.0654679 * V - 26.1871)) if V > 400; otherwise 0.0005 * exp(V * 0.083 + 4.15) / (1 + exp(0.057 * V + 2.85))}
  beta_x1 = 0.0013 * exp(V * (-0.06) - 1.2) / (1 + exp((-0.04) * V - 0.8))
  d(x1)/dtime = alpha_x1 * (1 - x1) - beta_x1 * x1
Component slow_inward_current
  E_s = -82.3 - 13.0287 * ln(Cai)
  i_s = g_s * d * f * (V - E_s)
  d(Cai)/dtime = {0 if V > 200; otherwise i_s * (-0.01) + 0.07 * (0.0001 - Cai)}
Component slow_inward_current_d_gate
  alpha_d = 0.095 * exp(-(V + -5) / 100) / (1 + exp(-(V + -5) / 13.89))
  beta_d = 0.07 * exp(-(V + 44) / 59) / (1 + exp((V + 44) / 20))
  d(d)/dtime = alpha_d / R * (1 - d) - beta_d * d
Component slow_inward_current_f_gate
  alpha_f = 0.012 * exp(-(V + 28) / 125) / (1 + exp((V + 28) / 6.67))
  beta_f = 0.0065 * exp(-(V + 30) / 50) / (1 + exp(-(V + 30) / 5))
  d(f)/dtime = alpha_f / R * (1 - f) - beta_f * f